Molecular pathogenesis of emphysema
Molecular pathogenesis of emphysema. Laimute Taraseviciene-Stewart, et al. J Clin Invest. 2008 Feb 1;118(2):394-402. PMC2214683, F4

VEGF gene expression is controlled by hypoxia-inducible factor 1α (HIF-1α). In endothelial cells, synthesis of prostacyclin (PGI2) and NO is one outcome of VEGFR activation. Reactive oxygen species can damage the promoter region of the VEGF gene and thus impair VEGF transcription. Activation of VEGFR2 induces NO production. NO and PGI2 promote endothelial cell survival. While it is known that VEGFR2 activation promotes NO production, the link between VEGFR2 activation and PGI2synthesis still needs to be established.

Candidate Homo sapiens genes, from OCR of the figure and alias matching: VEGFB, VEGFA, KDR, VEGFC, PGF, VEGFD
